17 reactions in ModelSEED biochemistry, ordered through shared intermediates.

1. UDP-glucose:N-acylsphingosine D-glucosyltransferase (rxn01088): UDP-glucose + Ceramide <=> UDP + H+ + Glucocerebroside. EC 2.4.1.80
2. unnamed reaction (rxn44259): Glucocerebroside + UDP-D-galactopyranose <=> UDP + H+ + Lactosyl-Ceramides. EC 2.4.1.274
3. lactosylceramide beta-acetylglucosaminyltransferase (rxn17559): UDP-N-acetylglucosamine + Lactosyl-Ceramides <=> UDP + H+ + Ceramidetrihexoside. EC 2.4.1.206
4. lactotriosylceramide beta-1,4-galactosyltransferase (rxn22636): UDP-galactose + Ceramidetrihexoside <=> UDP + H+ + Lactotetraosylceramides. EC 2.4.1.-
5. poly-N-acetyllactosamine extension enzyme (rxn17537): UDP-N-acetylglucosamine + Lactotetraosylceramides <=> UDP + H+ + N-ACETYL-D-GLUCOSAMINYL-13-BETA-D-GALAC. EC 2.4.1.163
6. unnamed reaction (rxn44446): N-ACETYL-D-GLUCOSAMINYL-13-BETA-D-GALAC + UDP-D-galactopyranose <=> UDP + H+ + Neolactohexaosylceramides
7. unnamed reaction (rxn41967): CMP-N-acetylneuraminate + Neolactohexaosylceramides <=> CMP + H+ + Sialyl-23-neolactohexaosylceramides. EC 2.4.99.6
8. glucosylceramide synthase (rxn19284): H+ + Ceramides + UDP-GLUCOSE <=> UDP + Glucosyl-Ceramides. EC 2.4.1.80
9. UDP-Gal:glucosylceramide beta1->4galactosyltransferase (rxn22401): UDP-galactose + Glucosyl-Cermaides <=> UDP + H+ + Lactosyl-Ceramides. EC 2.4.1.274
10. SAT-3 (rxn17629): CMP-N-acetylneuraminate + Lactotetraosylceramides <=> CMP + H+ + ACETYLNEURAMINYL-23-BETA-D-GALACTOSYL-ET. EC 2.4.99.10
11. 2.4.99.10-RXN.e (rxn37931): CMP-N-acetylneuraminate + D-Galactosyl-1,4-N-acetyl-beta-D-glucosaminyl-1,3-beta-D-galactosyl- 1,4-beta-D-glucosylceramide <=> CMP + H+ + ACETYLNEURAMINYL-23-BETA-D-GALACTOSYL-ET. EC 2.4.99.10
12. unnamed reaction (rxn41015): Ceramidetrihexoside + UDP-D-galactopyranose <=> UDP + H+ + D-Galactosyl-1,4-N-acetyl-beta-D-glucosaminyl-1,3-beta-D-galactosyl- 1,4-beta-D-glucosylceramide. EC 2.4.1.275
13. unnamed reaction (rxn42272): UDP-N-acetylglucosamine + D-Galactosyl-1,4-N-acetyl-beta-D-glucosaminyl-1,3-beta-D-galactosyl- 1,4-beta-D-glucosylceramide <=> UDP + H+ + N-ACETYL-D-GLUCOSAMINYL-13-BETA-D-GALAC. EC 2.4.1.149
14. unnamed reaction (rxn44253): CMP-N-acetylneuraminate + D-Galactosyl-1,4-N-acetyl-beta-D-glucosaminyl-1,3-beta-D-galactosyl- 1,4-beta-D-glucosylceramide <=> CMP + H+ + Ganglioside-6-LM1
15. unnamed reaction (rxn46192): UDP-N-acetylglucosamine + Neolactohexaosylceramides <=> UDP + H+ + Neolactoheptaosylceramides
16. unnamed reaction (rxn47012): UDP-D-galactopyranose + Neolactoheptaosylceramides <=> UDP + H+ + Neolactooctaosylceramides
17. unnamed reaction (rxn47692): CMP-N-acetylneuraminate + Neolactooctaosylceramides <=> CMP + H+ + Neu-23-neolactoheptaosylceramides

These steps belong to the MetaCyc pathway neolacto-series glycosphingolipids biosynthesis.
Classes: Sphingolipid Biosynthesis; Fatty Acid and Lipid Biosynthesis
Contained in: superpathway of glycosphingolipids biosynthesis